Pathway figure: A Model for the Brassica SI Reaction.The SI response occurs within the stigmatic papilla cells
Paper: Self-Incompatibility in Brassica. Vernonica E. Franklin-Tong, et al. Plant Cell. 2000 Mar;12(3):305-308. PMC1464689, F1

Caption: A Model for the Brassica SI Reaction.The SI response occurs within the stigmatic papilla cells. When a pollen grain alights on the papilla surface, the pollen coat, containing pollen coat proteins such as PCPs (black trapezoids) and the recently identified pollen S ligand, SCR (black circles), flows to form a layer (shown in light gray) between the pollen and stigma. If, as shown in this case, the SCR carried within this coating is allelic with the recipient stigma, an incompatible reaction is triggered. S allele–specific recognition of SCR by the extracellular region of the S receptor kinase (SRK) results in activation of its intracellular Ser-Thr protein kinase domain (shown as a black star). Although the role of the S locus glycoprotein (SLG), which has the same structure as the extracellular domain of SRK, is unclear, it may function as an accessory receptor, or alternatively, it may have a more general role in the pollen–stigma interactions. After activation, SRK phosphorylates ARC1, presumably initiating an intracellular signaling cascade within the papilla cell. Although a detailed analysis remains to be undertaken, evidence suggests that the signaling pathway may ultimately regulate the activity of aquaporins in the stigmatic papillae to limit the availability of water to the incompatible pollen.
